REPIN1: pathway-derived functional interactions
Reactome functional interaction network. Organism: Homo sapiens.

REPIN1 is acted on by [expression control] E2F6, MAX, MYC, USF1.